MNXR109561: R05413

Reaction: H(+) (MNXM1) + 2,2',3-trihydroxydiphenyl ether (MNXM3435) + O2 (MNXM735438) = 2-hydroxy-6-(2-hydroxyphenoxy)-6-oxo-cis,cis-hexa-2,4-dienoate (MNXM3463)
Mass and charge balanced.
EC numbers: 1.13.11; 1.13.11.-

The same reaction in each source database:
- KEGG R05413: 2,2',3-Trihydroxydiphenylether + Oxygen <=> 2-Hydroxy-6-oxo-6-(2-hydroxyphenoxy)-hexa-2,4-dienoate
- MetaCyc R604-RXN: 2,2',3-trihydroxydiphenyl-ether + dioxygen => 2-hydroxy-6-(2-hydroxyphenoxy)-6-oxo-cis,cis-hexa-2,4-dienoate + H+
- Rhea 42476: 2,2',3-trihydroxydiphenyl ether + O2 + H(+) = 2-hydroxy-6-(2-hydroxyphenoxy)-6-oxo-cis,cis-hexa-2,4-dienoate
- ModelSEED rxn03713 (R05413): O2 + 2,2',3-Trihydroxydiphenylether = H+ + 2-Hydroxy-6-oxo-6-(2-hydroxyphenoxy)-hexa-2,4-dienoate
